Target: REEP3
Organism: Homo sapiens
Identifier: Q6NUK4
Protein name: Receptor expression-enhancing protein 3

Regulation collected from pathway and interaction resources:
1. AR (Androgen receptor) regulates transcription of REEP3 [HTRIdb; PMID 20610535]
2. FOXP3 (Forkhead box protein P3) regulates transcription of REEP3 [HTRIdb; PMID 20554955]

Intercellular roles and location: intracellular, transmembrane